Phospholipid metabolism in Desulfovibrio desulfuricans (strain ATCC 27774 / DSM 6949 / MB)

Class: Lipid metabolism

Member: Glycerol-3-phosphate acyltransferase, gene plsY (Ddes_0104), UniProt B8J229, EC 2.3.1.275
  an acyl phosphate + sn-glycerol 3-phosphate = a 1-acyl-sn-glycero-3-phosphate + phosphate [RHEA:34075]
  Location: Cell inner membrane; Multi-pass membrane protein
  Evidence for the pathway: by sequence model
